# Schitoviridae DNA repair exonuclease
KEGG ortholog K27562
